Pathway figure: Central metabolic pathways of E
Paper: Metabolic engineering of Escherichia coli for production of n-butanol from crude glycerol. Mukesh Saini, et al. Biotechnol Biofuels. 2017;10:173. PMC5496137, F1
Automatic matches of the figure's words to Homo sapiens gene names (unchecked): HBD, ACE, CIT

Caption: The central metabolic pathways of E. coli connecting glycerol catabolism to n-butanol synthesis. The catabolic route of glycerol includes the glpK-glpD and the gldA-dhaKLM pathways. The heterologous pathway for the synthesis of n-butanol is composed of phaA, hbd, crt, ter, and adhE2 genes (dotted line). The genes involved in the metabolic pathways: aceEF-lpdA*: pyruvate dehydrogenase complex; adhE, aldehyde–alcohol dehydrogenase; adhE2, butyraldehyde–butanol dehydrogenase; crt, crotonse; hbd, 3-hydroxybutyryl-CoA dehydrogenase; ldhA, lactate dehydrogenase; fba, fructose bisphosphate aldolase; fbp, fructose 1,6-bisphosphatase; frdABCD, fumarate reductase; pflB, pyruvate-formate lyase; gltA, citrate synthase; glpF, glycerol facilitator; gldA, glycerol dehydrogenase; dhaKLM, dihydroxyacetone kinase; glpK, glycerol kinase; glpD, glycerol 3-phosphate dehydrogenase; pgi, phosphoglucose isomerase; pgl, lactonase; phaA, acetoacetyl-CoA thiolase; pta, phosphate acetyltransferase; ter, trans-enoyl-CoA reductase; udhA, transhydrogenase; zwf, glucose-6-phosphate dehydrogenase. The undesired genes in the pathways are deleted as marked with “X.” ACE acetate; EtOH ethanol; DHAP dihydroxyacetone phosphate; FDP fructose 1,6-bisphosphate; F6P fructose-6-phosphate; LAC lactate; FOM formate; G6P glucose-6-phosphate; CIT citrate; OAA oxaloacetate; PEP phosphoenolpyruvate; 3-PGA 3-phosphoglyceraldehyde; PYR pyruvate; SUC succinate
